# ITGA6-ITGB4-Laminin10/12 complex

Organism: Homo sapiens
Source: CORUM
Purification: affinity chromatography technology
Reference: PMID 10671376

Subunits (5):
- ITGA6 (integrin subunit alpha 6): Integrin alpha-6
- ITGB4 (integrin subunit beta 4): Integrin beta-4
- LAMA5 (laminin subunit alpha 5): Laminin subunit alpha-5
- LAMB1 (laminin subunit beta 1): Laminin subunit beta-1
- LAMC1 (laminin subunit gamma 1): Laminin subunit gamma-1

Synonyms: integrin complex
Functions: cell adhesion
